Cannabinoid control of gingival immune activation in chronically SIV-infected rhesus macaques involves modulation of the indoleamine-2,3-dioxygenase-1 pathway and salivary microbiome
Cannabinoid control of gingival immune activation in chronically SIV-infected rhesus macaques involves modulation of the indoleamine-2,3-dioxygenase-1 pathway and salivary microbiome. Marina McDew-White, et al. EBioMedicine. 2022 Jan;75:103769. PMC8715300, F12

Proposed anti-inflammatory mechanisms of action of long-term low dose THC in the gingiva during HIV/SIV infection. During chronic HIV/SIV infection, high viral replication in the gingival lamina propria CD4+ T-cells and macrophages leads to increased production of proinflammatory mediators (CXCL10, MMP12), activation of IDO1 and concomitant downregulation of the anti-microbial enzyme DUOX1 and subsequent salivary dysbiosis. Elevated CXCL10 and MMP12 production can exacerbate disease severity by promoting periodontal bone loss and degrading the extracellular matrix. These changes together with reduced expression of gingival epithelial junction proteins like DSC3, can facilitate translocation of microbes and their products into the systemic circulation, thereby, driving chronic systemic immune activation. Concurrent administration of cannabinoids (Δ9-THC) can preserve DUOX1 by blocking miR-125a-5p upregulation and reduce IDO1 protein expression in the apical epithelium via a CB2R-mediated mechanism. In this way, low dose cannabinoids can strengthen oral mucosal defenses and concurrently halt the progression of periodontal disease by blocking the upregulation of CXCL10 and MMP12. By inhibiting inflammation, THC can reduce salivary dysbiosis by preserving the relative abundance of Firmicutes and Bacteroidetes and reducing the relative abundance of pathogenic bacteria (Porphyromonas cangingivalis, Porphyromonas macacae). Furthermore, THC can produce a probiotic-like effect by preserving the relative abundance of oral commensal bacteria like Lactobacilli and Bifidobacteria that can directly compete and inhibit the growth of oral pathogenic bacteria by producing bacteriocins.

Automatic matches of the figure's words to Homo sapiens gene names (unchecked): CD4, MMP12, DSC3, DUOX1, CXCL10
